# GDF15-ERBB2 complex

Organism: Homo sapiens
Source: CORUM
Cell line: cervical cancer cells
Purification: coimmunoprecipitation
Reference: PMID 29636108

GDF15 promoted the proliferation of cervical cancer cells via the up-regulation of CyclinD1 and CyclinE1 and the down-regulation of p21 through both the PI3K/AKT and MAPK/ERK signaling pathways in a complex with ErbB2 (PMID:29636108).

Subunits (2):
- GDF15 (growth differentiation factor 15): Growth/differentiation factor 15
- ERBB2 (erb-b2 receptor tyrosine kinase 2): Receptor tyrosine-protein kinase erbB-2

Functions: cell population proliferation; regulation of MAPK cascade; regulation of ERK1 and ERK2 cascade
Disease: OMIM:603956 Cervical cancer(PMID:29636108)
